MNXR164838: reaction in the MetaNetX namespace

Reaction: holo [BryP acyl-carrier protein] (MNXM1089688) + 2 S-adenosyl-L-homocysteine (MNXM1102167) + CO2 (MNXM13) + H(+) (MNXM1) + 4-[(4Z)-4-(2-methoxy-2-oxoethylidene)-6-[(1E,6E)-8-methoxy-3,3-dimethyl-4,8-dioxo-6-[(2S,4R,5R)-2,4,5-trihydroxyhexyl]octa-1,6-dien-1-yl]oxan-2-yl]-2,2-dimethyl-3-oxobutanoyl-[BryC PKS] (MNXM744023) = malonyl-[BryP acyl-carrier protein] (MNXM1089781) + 2 S-adenosyl-L-methionine (MNXM1363767) + (2E,5Z,7S,8E,13E,15S,17R,18R)-7,15,17,18-tetrahydroxy-5,13-bis(2-methoxy-2-oxoethylidene)-10,10-dimethyl-11-oxononadeca-2,8-dienoyl-[BryC PKS] (MNXM743962)
Mass and charge balanced.
Compounds:
- holo [BryP acyl-carrier protein] (MNXM1089688; metacycM:BryP-ACP), C14H25N3O8PS*2, charge -1, SMILES [*]N[C@@H](COP(=O)([O-])OCC(C)(C)[C@@H](O)C(=O)NCCC(=O)NCCS)C([*])=O
- S-adenosyl-L-homocysteine (MNXM1102167; chebi:57856), C14H20N6O5S, charge 0, SMILES NC1=NC=NC2=C1N=CN2[C@@H]1O[C@H](CSCC[C@H]([NH3+])C(=O)[O-])[C@@H](O)[C@H]1O
- CO2 (MNXM13; chebi:16526), CO2, charge 0, SMILES O=C=O
- H(+) (MNXM1; mnx:PROTON), H, charge 1, SMILES [H+]
- 4-[(4Z)-4-(2-methoxy-2-oxoethylidene)-6-[(1E,6E)-8-methoxy-3,3-dimethyl-4,8-dioxo-6-[(2S,4R,5R)-2,4,5-trihydroxyhexyl]octa-1,6-dien-1-yl]oxan-2-yl]-2,2-dimethyl-3-oxobutanoyl-[BryC PKS] (MNXM744023; metacycM:Pyran-Intermediate-1-BryC-PKS), C45H69N3O19PS*2, charge -1, SMILES [*]N[C@@H](COP(=O)([O-])OCC(C)(C)[C@@H](O)C(=O)NCCC(=O)NCCSC(=O)C(C)(C)C(=O)CC1C/C(=C/C(=O)OC)CC(/C=C/C(C)(C)C(=O)C/C(=C/C(=O)OC)C[C@H](O)C[C@@H](O)[C@@H](C)O)O1)C([*])=O
- malonyl-[BryP acyl-carrier protein] (MNXM1089781; metacycM:Malonyl-BryP-ACP), C17H26N3O11PS*2, charge -2, SMILES [*]N[C@@H](COP(=O)([O-])OCC(C)(C)[C@@H](O)C(=O)NCCC(=O)NCCSC(=O)CC(=O)[O-])C([*])=O
- S-adenosyl-L-methionine (MNXM1363767; chebi:59789), C15H23N6O5S, charge 1, SMILES C[S+](CC[C@H]([NH3+])C(=O)[O-])C[C@H]1O[C@@H](N2C=NC3=C2N=CN=C3N)[C@H](O)[C@@H]1O
- (2E,5Z,7S,8E,13E,15S,17R,18R)-7,15,17,18-tetrahydroxy-5,13-bis(2-methoxy-2-oxoethylidene)-10,10-dimethyl-11-oxononadeca-2,8-dienoyl-[BryC PKS] (MNXM743962; metacycM:Nonadeca-Dienoyl-BryC-PKS), C41H63N3O18PS*2, charge -1, SMILES [*]N[C@@H](COP(=O)([O-])OCC(C)(C)[C@@H](O)C(=O)NCCC(=O)NCCSC(=O)/C=C/C/C(=C/C(=O)OC)C[C@H](O)/C=C/C(C)(C)C(=O)C/C(=C/C(=O)OC)C[C@H](O)C[C@@H](O)[C@@H](C)O)C([*])=O
EC numbers: 2.3.1

The same reaction in each source database:
- MetaCyc RXN-20474: malonyl-[BryP acyl-carrier protein] + (2E,5Z,7S,8E,13E,15S,17R,18R)-7,15,17,18-tetrahydroxy-5,13-bis(2-methoxy-2-oxoethylidene)-10,10-dimethyl-11-oxononadeca-2,8-dienoyl-[BryC PKS] + 2 S-adenosyl-L-methionine => 4-[(4Z)-4-(2-methoxy-2-oxoethylidene)-6-[(1E,6E)-8-methoxy-3,3-dimethyl-4,8-dioxo-6-[(2S,4R,5R)-2,4,5-trihydroxyhexyl]octa-1,6-dien-1-yl]oxan-2-yl]-2,2-dimethyl-3-oxobutanoyl-[BryC PKS] + CO2 + holo [BryP acyl-carrier protein] + 2 S-adenosyl-L-homocysteine + H+
